Haecon_GEMv05: Blood group biosynthesis
Organism: Haemonchus contortus
1 reaction and 2 genes.

- lc3Cer + UDP-galactose -> H+ + lc4Cer + UDP in the Golgi apparatus. MAR08276 (EC 2.4.1.-), encoded by V3C99_014280 or V3C99_014509.

Genes: V3C99_014280, V3C99_014509